# Dystrophin complex (Dmd; Snta1)

Organism: Mus musculus
Source: CORUM
Cell line: skeletal muscle
Purification: coimmunoprecipitation
Reference: PMID 9214383

Subunits (2):
- Dmd (dystrophin, muscular dystrophy): Dystrophin
- Snta1 (syntrophin, acidic 1): Alpha-1-syntrophin

